MNXR100413: Glycerophosphodiester phosphodiesterase (Glycerophosphoethanolamine)

Reaction: sn-glycero-3-phospho-(1'-rac-glycerol) + H2O = H(+) + sn-glycerol 3-phosphate + glycerol
Mass and charge balanced.
Compounds:
- sn-glycero-3-phospho-(1'-rac-glycerol) (MNXM1106891; chebi:84515), C6H14O8P, charge -1, SMILES O=P([O-])(OCC(O)CO)OC[C@H](O)CO
- H2O (WATER; mnx:WATER), H2O, charge 0, SMILES [H]O[H]
- H(+) (MNXM1; mnx:PROTON), H, charge 1, SMILES [H+]
- sn-glycerol 3-phosphate (MNXM66; chebi:57597), C3H7O6P, charge -2, SMILES O=P([O-])([O-])OC[C@H](O)CO
- glycerol (MNXM89612; chebi:17754), C3H8O3, charge 0, SMILES OCC(O)CO
EC numbers: 3.1.4.46 (glycerophosphodiester phosphodiesterase)

The same reaction in each source database:
- BiGG GPDDA2_1 (Glycerophosphodiester phosphodiesterase (Glycerophosphoethanolamine)): Glycerol + Glycerol 3-phosphate + H+ = Glycerophosphoglycerol + H2O H2O
- BiGG GPDDA4 (Glycerophosphodiester phosphodiesterase (Glycerophosphoglycerol)): Glycerol + Glycerol 3-phosphate + H+ = Glycerophosphoglycerol + H2O H2O
- BiGG GPDDA4pp (Glycerophosphodiester phosphodiesterase (Glycerophosphoglycerol)): Glycerol + Glycerol 3-phosphate + H+ = Glycerophosphoglycerol + H2O H2O
- MetaCyc RXN-14073: glycerophosphoglycerol + H2O => glycerol + sn-glycerol 3-phosphate + H+
- Rhea 29907: sn-glycero-3-phospho-(1'-rac-glycerol) + H2O = sn-glycerol 3-phosphate + glycerol + H(+)
- SABIO-RK 13035: H2O + Glycerophosphoglycerol = sn-Glycerol 3-phosphate + Glycerol
- ModelSEED rxn08669 (Glycerophosphodiester phosphodiesterase; GLYCPDIESTER-RXN.c.chlamyexp.GLYCEROL_GLYCEROPHOSPHOGLYCEROL; Glycerophosphodiester phosphodiesterase (Glycerophosphoglycerol); Glycerophosphoryl diester phosphodiesterase): H2O + Glycerophosphoglycerol = H+ + Glycerol-3-phosphate + Glycerol
- ModelSEED rxn39050 (Glycerophosphodiester phosphodiesterase (Glycerophosphoglycerol); GPDDA4pp; Glycerophosphodiester phosphodiesterase; Glycerophosphoryl diester phosphodiesterase): H2O + Glycerophosphoglycerol = H+ + Glycerol-3-phosphate + Glycerol
- VMH GPDDA4: Water + Glycerophosphoglycerol => h + Glycerol + Glycerol 3-phosphate
